EC 2.6.1.98: UDP-2-acetamido-2-deoxy-ribo-hexuluronate aminotransferase (BRENDA)
Reaction: UDP-2-acetamido-3-amino-2,3-dideoxy-alpha-D-glucuronate + 2-oxoglutarate = UDP-2-acetamido-2-deoxy-alpha-D-ribo-hex-3-uluronate + L-glutamate
Class: Transferases > Transferring nitrogenous groups > Transaminases
Synonyms: aminotransferase WbpE, PGN_1236, PorR, WbpE, WlbC
MetaCyc pathways: UDP-2,3-diacetamido-2,3-dideoxy-alpha-D-mannuronate biosynthesis

Protein in Pseudomonas aeruginosa: serogroup O2, gene wlbC [Westman 2008]; wbpE (Q9HZ76) (gene wbpE) [Larkin 2010]; serotype O5, gene wbpE [Westman 2009]; gene wbpE [Larkin 2009]; wbpE (Q9HZ76) [Dow 2017]
Natural substrates and products in Pseudomonas aeruginosa: UDP-2-acetamido-3-amino-2,3-dideoxy-alpha-D-glucuronate + 2-oxoglutarate <=> UDP-2-acetamido-2-deoxy-alpha-D-ribo-hex-3-uluronate + L-glutamate (WbpE/WlbC product is UDP-2-acetamido-3-amino-2,3-dideoxy-alpha-D-glucuronate) [Westman 2008]; UDP-2-acetamido-3-amino-2,3-dideoxy-alpha-D-glucuronate + 2-oxoglutarate <=> UDP-2-acetamido-2-deoxy-alpha-D-ribo-hex-3-uluronate + L-glutamate [Larkin 2010, Larkin 2009]; UDP-2-acetamido-3-amino-2,3-dideoxy-alpha-D-glucuronate + 2-oxoglutarate <=> UDP-2-acetamido-2-deoxy-alpha-D-ribo-hex-3-uluronate + L-glutamate (transaminase WbpE product is UDP-2-acetamido-3-amino-2,3-dideoxy-alpha-D-glucuronate) [Westman 2009]; UDP-2-acetamido-3-amino-2,3-dideoxy-alpha-D-glucuronate + 2-oxoglutarate -> UDP-2-acetamido-2-deoxy-alpha-D-ribo-hex-3-uluronate + L-glutamate [Dow 2017]
Substrates and products in Pseudomonas aeruginosa: UDP-2-acetamido-3-amino-2,3-dideoxy-alpha-D-glucuronate + 2-oxoglutarate <=> UDP-2-acetamido-2-deoxy-alpha-D-ribo-hex-3-uluronate + L-glutamate (WbpE product is UDP-2-acetamido-3-amino-2,3-dideoxy-D-glucuronic acid) [Larkin 2010]; 2-acetamido-3-amino-2,3-dideoxy-D-glucuronic acid WbpE product identification by mass spectrometry, overview [Westman 2009]; UDP-2-acetamido-3-amino-2,3-dideoxy-alpha-D-glucuronate + 2-oxoglutarate <=> UDP-2-acetamido-2-deoxy-alpha-D-ribo-hex-3-uluronate + L-glutamate (transaminase WbpE product is UDP-2-acetamido-3-amino-2,3-dideoxy-alpha-D-glucuronate. Cofactor pyridoxal 5'-phosphate is converted to pyridoxamine phosphate during the reaction) [Westman 2009]; WbpB and WbpE are a dehydrogenase/aminotransferase pair that converts UDP-N-acetyl-D-glucosaminuronate, UDP-GlcNAcA, to UDP-2-acetamido-3-amino-2,3-dideoxy-D-glucuronate, UDP-GlcNAc(3NH2)A, in a coupled reaction via a unique NAD+ recycling pathway, large-scale coupled reaction WpbB/WpbE, overview. WbpA, WbpB, WbpE, WbpD and WbpI can be combined in vitro to generate UDP-ManNAc(3NAc)A in a single reaction vessel. Addition of 0.2 mM NAD+, for WbpB, and 0.1 mM pyridoxal 5'-phosphate, for WbpE, to the reaction mixture aids in achieving complete turnover of substrate, which implies that the heterologously expressed proteins are not saturated with cofactor due to the limiting intracellular levels of both NAD+ and pyridoxal 5'-phosphate in Escherichia coli. WbpB/WbpE substrate specificity, overview [Larkin 2009]
Cofactors in Pseudomonas aeruginosa: pyridoxal 5'-phosphate [Westman 2008, Larkin 2010, Westman 2009, Larkin 2009, Dow 2017]
Function in Pseudomonas aeruginosa: malfunction (B-band LPS production is restored to Pseudomonas aeruginosa knockout mutants when the relevant Bordetella pertussis genes are supplied in trans) [Westman 2008]; metabolism (the biosynthetic pathway of 2,3-diacetamido-2,3-dideoxy-D-mannuronic acid production as part of the B-band LPS production requires the five enzymes WbpA, WbpB, WbpE, WbpD, and WbpI) [Westman 2008]; evolution (WbpE is a member of the broad class of fold type I aspartate-aminotransferase enzymes, which harness the powerful electron-sink properties of PLP to carry out a wide variety of transformations, including transaminations, eliminations, decarboxylations, and racemizations. The general mechanism of this class of enzymes has been worked out in great detail, and is divided into two discrete half reactions that cycle between the PMP and PLP forms of the cofactor, overview) [Larkin 2010]; metabolism (the central carbohydrate of the Pseudomonas aeruginosa PAO1 (O5) B-band O-antigen, UDP-2,3-diacetamido-2,3-dideoxy-D-mannuronic acid or ManNAc(3NAc)A, is critical for virulence and is produced in a stepwise manner by the five enzymes in the Wbp pathway, WbpA, WbpB, WbpE, WbpD and WbpI, overview) [Larkin 2010]; WbpE nucleotide sugar-binding site structure, overview [Larkin 2010]; physiological function (WbpE, a nucleotide sugar aminotransferase involved in O-antigen assembly, is a pyridoxal 5'-phosphate-dependent aminotransferse responsible for the conversion of UDP-2-acetamido-2-deoxy-3-oxo-D-glucuronic acid and L-glutamate to UDP-2-acetamido-3-amino-2,3-dideoxy-D-glucuronic acid and 2-oxoglutarate, respectively) [Larkin 2010]; metabolism (WbpE substrate 2-acetamido-2-deoxy-D-ribohex-3-uluronic acid is synthesized by WbpB) [Westman 2009]; metabolism (the biosynthetic pathway begins with WbpA, catalyzing the C6-oxidation of UDP-GlcNAc to give the corresponding UDP-N-acetyl-D-glucosaminuronic acid. The C3-dehydrogenase WbpB, aminotransferase WbpE, and acetyltransferase WbpD sequentially convert UDP-GlcNAcA into UDP-2,3-diacetamido-2,3-dideoxy-D-glucuronic acid. Finally, the C2-epimerase WbpI modifies UDP-GlcNAc(3NAc)A to give the final UDP-ManNAc(3NAc)A) [Larkin 2009]; metabolism (the enzyme catalyzes the third step in the biosynthesis of UDP-2,3-diacetamido-2,3-dideoxy-D-mannuronic acid) [Dow 2017]; analysis of external aldimine structures of WpbE solved in the presence of either dTDP-3-amino-3,6-dideoxy-D-galactose or dTDP-3-amino-3,6-dideoxy-D-glucose [Dow 2017]
Function in Pseudomonas aeruginosa: physiological function (WbpE from Pseudomonas aeruginosa catalyzes the amination of UDP-3-keto-2-acetamido-2-deoxy-D-glucuronic acid (UDP-3-keto-GlcNAcA) representing the third step in the biosynthesis of UDP-2,3-diacetamido-2,3-dideoxy-D-mannuronic acid) [Dow 2017]
Variants in Pseudomonas aeruginosa: construction of a nonpolar knockout of each of wbpA, wbpB, wbpE, wbpD, and wbpI genes. Expression of Bordetella pertussis genes wbpO1629 and wbpO3150 complements a wbpA knockout of Pseudomonas aeruginosa. B-band LPS production is restored to Pseudomonas aeruginosa knockout mutants when the relevant Bordetella pertussis genes are supplied in trans [Westman 2008]; D156A (site-directed mutagenesis, the mutant shows only slightly affected activity and slight loss of binding affinity compared to the wild-type) [Larkin 2010]; H308A (site-directed mutagenesis, the mutant shows only slightly affected activity and slight loss of binding affinity compared to the wild-type) [Larkin 2010]; K185A (site-directed mutagenesis, the activity of the catalytic site mutant is completely abolished) [Larkin 2010]; N227A (site-directed mutagenesis, the mutant shows only slightly affected activity and slight loss of binding affinity compared to the wild-type) [Larkin 2010]; Q159A (site-directed mutagenesis, the mutant shows only slightly affected activity and slight loss of binding affinity compared to the wild-type) [Larkin 2010]; R229A (site-directed mutagenesis, the mutant shows only slightly affected activity and slight loss of binding affinity compared to the wild-type) [Larkin 2010]; S180A (site-directed mutagenesis, the mutant shows only slightly affected activity and slight loss of binding affinity compared to the wild-type) [Larkin 2010]; T60A (site-directed mutagenesis, the mutant shows only slightly affected activity and slight loss of binding affinity compared to the wild-type) [Larkin 2010]; Y309A (site-directed mutagenesis, the mutant shows only slightly affected activity and slight loss of binding affinity compared to the wild-type) [Larkin 2010]
pH optimum in Pseudomonas aeruginosa: 7 (assay at) [Westman 2009]; 7-8 (assay at) [Larkin 2009]
Temperature optimum in Pseudomonas aeruginosa: 37 °C (assay at) [Westman 2009]; 30 °C (assay at) [Larkin 2009]
Storage in Pseudomonas aeruginosa: -20°C, purified recombinant His6-tagged WbpE, 3 weeks, stable [Westman 2009]; precipitation occurs if the protein is left at ambient temperature or subjected to excessive freeze/thaw cycles [Westman 2009]
Crystal structure in Pseudomonas aeruginosa: purifed recombinant detagged WbpE in complex with the cofactor pyridoxal 5'-phosphate and product UDP-2-acetamido-3-amino-2,3-dideoxy-D-glucuronic acid as the external aldimine, mixing of 0.0015 ml of protein solution containing 10 mg/ml protein in 25 mM HEPES, pH 8.0, 100 mM NaCl, 0.5% glycerol, and 0.5 mM UDP-2-acetamido-3-amino-2,3-dideoxy-D-glucuronic acid, with 0.0015 ml of reservoir solution containing 0.1 M Bis-Tris, pH 5.5, 0.2 M ammonium sulfate and 25% PEG 3350 for the wild-type enzyme, and 0.1 M Bis-Tris, pH 5.5, 0.2 M ammonium acetate, 10 mM SrCl2 and 25% PEG 3350 for the sselenomethionine-labeled enzyme, X-ray diffraction structure determination and analysis at 1.9 A resolution, molecular replacement [Larkin 2010]; purified enzyme in complex with dTDP-3-amino-3,6-dideoxy-D-galactose and dTDP-3-amino-3,6-dideoxy-D-glucose, X-ray diffraction structure determination and analysis at 1.3 A resolution, structure correction [Dow 2017]
Cloning in Pseudomonas aeruginosa: gene wbpE, expression of wild-type and mutants in Escherichia coli strain BL21(DE3) [Westman 2008]; gene wbpE, expression of N-terminal His6-tagged WbpE in Escherichia coli BL21-CodonPlus(DE3)RIL [Larkin 2010]; gene wbpE, expression of His6-tagged WbpE in Escherichia coli strain Rosetta(DE3) [Westman 2009]; gene wpbE, overexpression of N-terminally T7- and C-terminally His6-tagged WpbE in Escherichia coli strain BL21-CodonPlus(DE3)RIL [Larkin 2009]
Purification in Pseudomonas aeruginosa: recombinant N-terminal His6-tagged WbpE from Escherichia coli BL21-CodonPlus(DE3)RIL by nickel affinity chromatography, the N-terminal His6-tag is removed by proteolysis with TEV protease over the course of three days while stirring in dialysis buffer, followed by gel filtration [Larkin 2010]; recombinant His6-tagged WbpE from Escherichia coli strain Rosetta(DE3) [Westman 2009]; recombinant His-tagged WpbE from Escherichia coli strain BL21-CodonPlus(DE3)RIL by nickel affinity chromatography [Larkin 2009]
Names used in Pseudomonas aeruginosa: WbpE [Westman 2008, Larkin 2010, Westman 2009, Larkin 2009]; WlbC [Westman 2008]; aminotransferase WbpE [Larkin 2009]; WpbE [Dow 2017]

Protein in Bordetella pertussis: gene wlbC [Westman 2008]
Natural substrates and products in Bordetella pertussis: UDP-2-acetamido-3-amino-2,3-dideoxy-alpha-D-glucuronate + 2-oxoglutarate <=> UDP-2-acetamido-2-deoxy-alpha-D-ribo-hex-3-uluronate + L-glutamate (WbpE/WlbC product is UDP-2-acetamido-3-amino-2,3-dideoxy-alpha-D-glucuronate) [Westman 2008]
Cofactors in Bordetella pertussis: pyridoxal 5'-phosphate [Westman 2008]
Function in Bordetella pertussis: metabolism (the biosynthetic pathway of 2,3-diacetamido-2,3-dideoxy-D-mannuronic acid production as part of the B-band LPS production requires the five enzymes WbpA, WbpB, WbpE, WbpD, and WbpI) [Westman 2008]; Bordetella pertussis genes wbpO1629 and wbpO3150 complement a wbpA knockout of Pseudomonas aeruginosa. B-band LPS production is restored to Pseudomonas aeruginosa knockout mutants when the relevant Bordetella pertussis genes are supplied in trans [Westman 2008]
Cloning in Bordetella pertussis: gene wlbC, i.e. wbpE, in Escherichia coli strain BL21(DE3), expression in wbpE knockout mutant of Pseudomonas aeruginosa PAO1 serotype O5 [Westman 2008]
Names used in Bordetella pertussis: WbpE [Westman 2008]; WlbC [Westman 2008]

Protein in Porphyromonas gingivalis: porR (B2RK60) [Shoji 2014]
Function in Porphyromonas gingivalis: physiological function (a strain lacking PorR activity expresses the conventional O-antigen of orphyromonas gingivalis strain W50 (O-LPS), but lacks A-LPS, i.e. a different O-antigen consisting of an anionic polysaccharide (APS) repeat unit. PorE is a homolog of WbpE) [Shoji 2014]
Names used in Porphyromonas gingivalis: PGN_1236 [Shoji 2014]; PorR [Shoji 2014]

Protein in Pseudomonas aeruginosa 1C / Pseudomonas aeruginosa ATCC 15692 / Pseudomonas aeruginosa CIP 104116 / Pseudomonas aeruginosa DSM 22644 / Pseudomonas aeruginosa JCM 14847 / Pseudomonas aeruginosa LMG 12228 / Pseudomonas aeruginosa PRS 101: wbpE (Q9HZ76) [Dow 2017]
Natural substrates and products in Pseudomonas aeruginosa 1C / Pseudomonas aeruginosa ATCC 15692 / Pseudomonas aeruginosa CIP 104116 / Pseudomonas aeruginosa DSM 22644 / Pseudomonas aeruginosa JCM 14847 / Pseudomonas aeruginosa LMG 12228 / Pseudomonas aeruginosa PRS 101: UDP-2-acetamido-3-amino-2,3-dideoxy-alpha-D-glucuronate + 2-oxoglutarate -> UDP-2-acetamido-2-deoxy-alpha-D-ribo-hex-3-uluronate + L-glutamate [Dow 2017]

Protein in Porphyromonas gingivalis DSM 20709: porR (B2RK60) [Shoji 2014]

References:
[Westman 2008] Westman, E.L.; Preston, A.; Field, R.A.; Lam, J.S. Biosynthesis of a rare di-N-acetylated sugar in the lipopolysaccharides of both Pseudomonas aeruginosa and Bordetella pertussis occurs via an identical scheme despite different gene clusters (2008), J. Bacteriol., 190, 6060-6069.
[Larkin 2010] Larkin, A.; Olivier, N.B.; Imperiali, B. Structural analysis of WbpE from Pseudomonas aeruginosa PAO1: a nucleotide sugar aminotransferase involved in O-antigen assembly (2010), Biochemistry, 49, 7227-7237.
[Westman 2009] Westman, E.L.; McNally, D.J.; Charchoglyan, A.; Brewer, D.; Field, R.A.; Lam, J.S. Characterization of WbpB, WbpE, and WbpD and reconstitution of a pathway for the biosynthesis of UDP-2,3-diacetamido-2,3-dideoxy-D-mannuronic acid in Pseudomonas aeruginosa (2009), J. Biol. Chem., 284, 11854-11862.
[Larkin 2009] Larkin, A.; Imperiali, B. Biosynthesis of UDP-GlcNAc(3NAc)A by WbpB, WbpE, and WbpD: enzymes in the Wbp pathway responsible for O-antigen assembly in Pseudomonas aeruginosa PAO1 (2009), Biochemistry, 48, 5446-5455.
[Shoji 2014] Shoji, M.; Sato, K.; Yukitake, H.; Naito, M.; Nakayama, K. Involvement of the Wbp pathway in the biosynthesis of Porphyromonas gingivalis lipopolysaccharide with anionic polysaccharide (2014), Sci. Rep., 4, 5056.
[Dow 2017] Dow, G.T.; Gilbert, M.; Thoden, J.B.; Holden, H.M. Structural investigation on WlaRG from Campylobacter jejuni A sugar aminotransferase (2017), Protein Sci., 26, 586-599 .